NAD(+) 3'-kinase
Rhea reaction RHEA:70195

Enzyme classification: EC 2.7.1.236, NAD(+) 3'-kinase
Equation: deamido-NAD(+) + ATP = nicotinate-adenine dinucleotide 3'-phosphate + ADP + H(+)
Left side:
- deamido-NAD(+) [deamido-NAD(2−)]: CHEBI:58437; formula C21H24N6O15P2, charge -2; SMILES Nc1ncnc2c1ncn2[C@@H]1O[C@H](COP(=O)([O-])OP(=O)([O-])OC[C@H]2O[C@@H]([n+]3cccc(C(=O)[O-])c3)[C@H](O)[C@@H]2O)[C@@H](O)[C@H]1O
- ATP [ATP(4−)]: CHEBI:30616; formula C10H12N5O13P3, charge -4; SMILES Nc1ncnc2c1ncn2[C@@H]1O[C@H](COP(=O)([O-])OP(=O)([O-])OP(=O)([O-])[O-])[C@@H](O)[C@H]1O
Right side:
- nicotinate-adenine dinucleotide 3'-phosphate [nicotinate-adenine dinucleotide 3'-phosphate(4−)]: CHEBI:189005; formula C21H23N6O18P3, charge -4; SMILES Nc1ncnc2c1ncn2[C@@H]1O[C@H](COP(=O)([O-])OP(=O)([O-])OC[C@H]2O[C@@H]([n+]3cccc(C(=O)[O-])c3)[C@H](O)[C@@H]2O)[C@@H](OP(=O)([O-])[O-])[C@H]1O
- ADP [ADP(3−)]: CHEBI:456216; formula C10H12N5O10P2, charge -3; SMILES Nc1ncnc2c1ncn2[C@@H]1O[C@H](COP(=O)([O-])OP(=O)([O-])[O-])[C@@H](O)[C@H]1O
- H(+) [hydron]: CHEBI:15378; formula H, charge 1; SMILES [H+]
Reaction SMILES (left to right): NC1=NC=NC2=C1N=CN2[C@@H]1O[C@H](COP(=O)([O-])OP(=O)([O-])OC[C@H]2O[C@@H]([N+]3=CC(C(=O)[O-])=CC=C3)[C@H](O)[C@@H]2O)[C@@H](O)[C@H]1O.NC1=NC=NC2=C1N=CN2[C@@H]1O[C@H](COP(=O)([O-])OP(=O)([O-])OP(=O)([O-])[O-])[C@@H](O)[C@H]1O>>NC1=NC=NC2=C1N=CN2[C@@H]1O[C@H](COP(=O)([O-])OP(=O)([O-])OC[C@H]2O[C@@H]([N+]3=CC(C(=O)[O-])=CC=C3)[C@H](O)[C@@H]2O)[C@@H](OP(=O)([O-])[O-])[C@H]1O.NC1=NC=NC2=C1N=CN2[C@@H]1O[C@H](COP(=O)([O-])OP(=O)([O-])[O-])[C@@H](O)[C@H]1O.[H+]
Status: approved, chemically balanced.
Cross-references: MetaCyc RXN-22704

Enzymes curated in Swiss-Prot (1 proteins, 1 organisms):
- Xanthomonas oryzae pv. oryzicola (strain BLS256): avrRxo1, Type III effector protein AvrRxo1 (Q6TKR8; experimental; PMID:27621317)

Literature: PMID:27621317
